# TYRP1
Organism: Homo sapiens

Complexes listed under this subunit:
1. TYRP1 x4 [PDB; PDB:5m8m, PDB:5m8l, PDB:9ey8, PDB:5m8q, PDB:5m8t, PDB:5m8s, PDB:5m8n, PDB:5m8o]